Scly (MGI:MGI:1355310)
GO-CAM causal activity model. Organism: Mus musculus.

Annotated activities:
- Scly acts causally upstream of or within lipid metabolic process (occurs in liver) [mutant phenotype: PMID 22890841]
- Scly acts causally upstream of or within selenium compound metabolic process (occurs in liver) [mutant phenotype: PMID 22890841]
- Scly acts causally upstream of or within response to insulin (occurs in liver) [mutant phenotype: PMID 22890841]
- Scly acts causally upstream of or within negative regulation of cellular response to oxidative stress (occurs in liver) [mutant phenotype: PMID 22890841]